# References for The Receptor Activity-Modifying Protein (RAMP) Family (TC 8.A.127)

Bomberger, J.M., N. Parameswaran, C.S. Hall, N. Aiyar, and W.S. Spielman. (2005). Novel function for receptor activity-modifying proteins (RAMPs) in post-endocytic receptor trafficking. J. Biol. Chem. 280: 9297-9307.
Kotliar, I.B., E. Lorenzen, J.M. Schwenk, D.L. Hay, and T.P. Sakmar. (2023). Elucidating the Interactome of G Protein-Coupled Receptors and Receptor Activity-Modifying Proteins. Pharmacol Rev 75: 1-34.
Steiner, S., W. Born, J.A. Fischer, and R. Muff. (2003). The function of conserved cysteine residues in the extracellular domain of human receptor-activity-modifying protein. FEBS Lett. 555: 285-290.